Inhibition of cGAS-STING signaling following dephosphorylation of CGAS by PPP6C (Human)
GO-CAM causal activity model. Organism: Homo sapiens.

Activities:
1. signaling adaptor activity, enabled by STING1 [PMID 25636800]
   input: TBK1 [PMID 25636800]; IRF3 [PMID 25636800]
   occurs in: endoplasmic reticulum-Golgi intermediate compartment membrane [PMID 25636800]
   part of: cGAS/STING signaling pathway [PMID 25636800]
   small-molecule activator (+): 2'-3'-cGAMP(2-)
2. protein serine/threonine phosphatase activity, enabled by PPP6C [PMID 32474700]
   input: CGAS [PMID 32474700]
   part of: negative regulation of cGAS/STING signaling pathway [PMID 32474700]
   directly negatively regulates (-) step 4 (CGAS 2',3'-cyclic GMP-AMP synthase activity) [PMID 32474700]
3. molecular condensate scaffold activity, enabled by CGAS [PMID 32911482, PMID 32912999]
   part of: cGAS/STING signaling pathway [PMID 32911482, PMID 32912999]
   directly positively regulates (+) step 4 (CGAS 2',3'-cyclic GMP-AMP synthase activity) [PMID 32911482, PMID 32912999]
4. 2',3'-cyclic GMP-AMP synthase activity, enabled by CGAS [PMID 32911482, PMID 32912999]
   output: 2'-3'-cGAMP(2-) [PMID 32911482]
   part of: cGAS/STING signaling pathway [PMID 32911482, PMID 32912999]

Gene products: CGAS, IRF3, PPP6C, STING1, TBK1